Relations of Homo sapiens HIBADH in Recon X, through Pathway Commons
The pairs below are inferred automatically from reactions and complexes. Any citations are for those, not for the pair itself.

HIBADH catalyses a step that follows the step catalysed by ABAT [PMID 7527207]; ECHS1 [PMID 7527207, 8188708, 11580916]; TUBA8 [PMID 7527207, 8188708, 11580916].
HIBADH catalyses a step that precedes the step catalysed by ABAT [PMID 7527207, 16466957]; ALDH6A1 [PMID 1527093, 7527207, 10947204, 13416257, 16466957].
HIBADH controls consumption of 2-methyl-3-oxopropanoate [PMID 7527207]; 3-hydroxyisobutyrate [PMID 7527207, 13416257].
HIBADH controls production of 2-methyl-3-oxopropanoate [PMID 7527207, 13416257]; 3-hydroxyisobutyrate [PMID 7527207].